Pathway figure: Specificity of thyroid hormone signaling through plasma membrane integrins
Paper: Nongenomic actions of l-thyroxine and 3,5,3′-triiodo-l-thyronine. Focus on “l-Thyroxine vs. 3,5,3′-triiodo-l-thyronine and cell proliferation: activation of mitogen-activated protein kinase and phosphatidylinositol 3-kinase”. Maneesh Bhargava, et al. Am J Physiol Cell Physiol. 2009 May;296(5):C977-C979. PMC2681374, F1

Caption: Specificity of thyroid hormone signaling through plasma membrane integrins. The plasma membrane αvβ3-integrin has distinct binding sites for 3,5,3′-triiodo-l-thyronine (T3) and l-thyroxine (T4). One binding site binds only T3 and activates the phosphatidylinositol 3-kinase (PI3K) pathway. The other binding site binds both T3 and T4 and activates the ERK1/2 MAP kinase pathway. HIF-1α, hypoxia-inducible factor-1α; mTOR, mammalian target of rapamycin.
